Angiopoietin-Tie Signaling Pathway in Endothelial Cells: A Computational Model
Angiopoietin-Tie Signaling Pathway in Endothelial Cells: A Computational Model. Yu Zhang, et al. iScience. 2019 Oct 25;20:497-511. PMC6806670, GA1
